Schematic view of the metabolic pathway for the production of lipoic acid in engineered S
Mechanism-Driven Metabolic Engineering for Bio-Based Production of Free R-Lipoic Acid in Saccharomyces cerevisiae Mitochondria. Binbin Chen, et al. Front Bioeng Biotechnol. 2020;8:965. PMC7468506, F1

Schematic view of the metabolic pathway for the production of lipoic acid in engineered S. cerevisiae. Apo-Gcv3p is a substrate protein while octanoyl and lipoyl-Gcv3p are the two intermediates in the lipoic acid producing pathway. Lipoyl-Gcv3p is the lipoic acid bound subunit of glycine cleavage system (GCV). Lip2p and Lip5p work as catalyst enzymes. EfLPA is the cleaving enzyme for releasing lipoic acid. Sam2p is a cofactor regeneration enzyme required to regenerate the S-adenosyl methionine cofactor, as shown in the dotted box. Lip2p, octanoyltransferase; Lip5p, lipoyl synthase; EfLPA, lipoamidase from E. faecalis; Sam2p, S-adenosylmethionine synthase 2. All reactions are in mitochondria.
